A biochemical reaction

Equation
Coumaryl acetate + NADPH + H+ <=> Chavicol + NADP+ + Acetate

Compounds
NADPH (C00005, C21H30N7O17P3)
NADP+ (C00006, C21H29N7O17P3)
Acetate (C00033, C2H4O2)
H+ (C00080, H)
Chavicol (C16930, C9H10O)
Coumaryl acetate (C20465, C11H12O3)

Substrate-product pairs
NADPH / NADP+ (RC00001)
Acetate / Coumaryl acetate (RC00020)
Chavicol / Coumaryl acetate (RC02844)

Pathways
Phenylpropanoid biosynthesis (map00940)
Biosynthesis of secondary metabolites (map01110)

Name of this reaction: chavicol:NADP+ oxidoreductase
KEGG reaction R10249

Enzymes
eugenol synthase (EC 1.1.1.318)

Orthologs
eugenol synthase (EGS1, K17055)
